Curated chemical-gene interactions, Comparative Toxicogenomics Database (part 5 of 6)
Organism: Homo sapiens

- the compound promotes the reaction [TNFSF10 protein results in increased apoptotic process], in Plasma Cells, Cell Line, Tumor (PMID 19100720)
- the compound promotes the reaction [TNFSF10 protein results in increased apoptotic process], in Esophagus, Cell Line, Tumor (PMID 20515944)
- the compound promotes the reaction [TNFSF10 results in increased apoptotic process], in Cell Line, Tumor (PMID 16397052)
- the compound promotes the reaction [Vorinostat results in increased apoptotic process], in Pancreas (PMID 16585204)
- the compound promotes the reaction [Vorinostat results in increased apoptotic process], in T-Lymphocytes, Cell Line, Tumor (PMID 19220424)
- the compound promotes the reaction [Vorinostat results in increased apoptotic process], in HeLa Cells (PMID 21472287)
- the compound results in increased apoptotic process, in Lymphoid Tissue, Cell Line, Tumor (PMID 17898787, 19366808)
- the compound results in increased apoptotic process, in Myeloid Cells, Cell Line, Tumor (PMID 16227402, 18641367)
- the compound results in increased apoptotic process, in Blood, Tumor Cells, Cultured (PMID 12393500)
- the compound results in increased apoptotic process, in Lymphocytes, Tumor Cells, Cultured (PMID 14555532, 16166592)
- the compound results in increased apoptotic process, in B-Lymphocytes, Cell Line, Tumor (PMID 14559800, 16832816, 18718063)
- the compound results in increased apoptotic process, in Pancreas, Cell Line, Tumor (PMID 14749476, 16357177, 16446371)
- the compound results in increased apoptotic process, in Pancreas (PMID 14749476, 16585204)
- the compound results in increased apoptotic process, in K562 Cells (PMID 15039284, 21195056)
- the compound results in increased apoptotic process, in Hematopoietic Stem Cells (PMID 15161691)
- the compound results in increased apoptotic process, in Blood, Lymphocytes (PMID 15203282)
- the compound results in increased apoptotic process, in Kidney, Cell Line, Tumor (PMID 15210859)
- the compound results in increased apoptotic process, in B-Lymphocytes (PMID 15343345, 20524303)
- the compound results in increased apoptotic process, in Tongue, Cell Line, Tumor (PMID 15509775)
- the compound results in increased apoptotic process, in Mouth, Cell Line, Tumor (PMID 15509775)
- the compound results in increased apoptotic process, in Larynx, Cell Line, Tumor (PMID 15509775, 16928686)
- the compound results in increased apoptotic process, in Urinary Bladder, Cell Line, Tumor (PMID 15930312, 17172406)
- the compound results in increased apoptotic process, in Prostate, Cell Line, Tumor (PMID 15930312)
- the compound results in increased apoptotic process, in Blood, Cell Line, Tumor (PMID 16118318, 16617327, 16849582)
- the compound results in increased apoptotic process, in Lymphocytes, Cell Line, Tumor (PMID 16166592)
- the compound results in increased apoptotic process, in Cell Line, Tumor (PMID 16397052, 18566236)
- the compound results in increased apoptotic process, in Pancreas, Cell Line (PMID 16778179)
- the compound results in increased apoptotic process, in Lymph Nodes, Cell Line, Tumor (PMID 16928686)
- the compound results in increased apoptotic process, in Myeloid Progenitor Cells, Cell Line, Tumor (PMID 16985072)
- the compound results in increased apoptotic process, in Lung, Cell Line, Tumor (PMID 16985072, 17510429)
- the compound results in increased apoptotic process, in HeLa Cells (PMID 16985072, 21472287)
- the compound results in increased apoptotic process, in Neuroglia, Cell Line, Tumor (PMID 16985072)
- the compound results in increased apoptotic process, in Breast, Cell Line, Tumor (PMID 16985072, 20701607, 33775688)
- the compound results in increased apoptotic process, in HL-60 Cells (PMID 17156654, 17493322, 17666343)
- the compound results in increased apoptotic process, in Thyroid Gland, Cell Line, Tumor (PMID 17327374)
- the compound results in increased apoptotic process, in B-Lymphocytes, Cell Line, Transformed (PMID 17626072)
- the compound results in increased apoptotic process, in Cell Line (PMID 17659339)
- the compound results in increased apoptotic process, in Cells (PMID 17875785, 18593997)
- the compound results in increased apoptotic process, in Retina, Cell Line, Tumor (PMID 17898295)
- the compound results in increased apoptotic process, in Blood Cells, Tumor Cells, Cultured (PMID 18166786)
- the compound results in increased apoptotic process, in Mesoderm, Cell Line, Tumor (PMID 18342500)
- the compound results in increased apoptotic process, in Neural Crest, Cell Line, Tumor (PMID 18534018, 20383943)
- the compound results in increased apoptotic process, in Plasma Cells, Cell Line, Tumor (PMID 18559525, 18723477, 19100720)
- the compound results in increased apoptotic process, in Esophagus, Cell Line, Tumor (PMID 18790767)
- the compound results in increased apoptotic process, in Monocytes, Cells, Cultured (PMID 18806836)
- the compound results in increased apoptotic process, in B-Lymphocytes, Tumor Cells, Cultured (PMID 18850583)
- the compound results in increased apoptotic process, in Monocytes, Cell Line, Tumor (PMID 18928586)
- the compound results in increased apoptotic process, in Bone Marrow, Plasma Cells (PMID 18976291)
- the compound results in increased apoptotic process, in Killer Cells, Natural, Tumor Cells, Cultured, Mitochondria (PMID 19074855)
- the compound results in increased apoptotic process, in Killer Cells, Natural, Cell Line, Tumor, Mitochondria (PMID 19074855)
- the compound results in increased apoptotic process, in T-Lymphocytes, Cell Line, Tumor (PMID 19220424)
- the compound results in increased apoptotic process, in Killer Cells, Natural (PMID 19229052)
- the compound results in increased apoptotic process, in Hepatocytes, Cell Line, Tumor (PMID 19261616)
- the compound results in increased apoptotic process, in Bone and Bones, Cell Line, Tumor (PMID 18223318)
- the compound results in increased apoptotic process, in Human Umbilical Vein Endothelial Cells (PMID 19917281, 20367638)
- the compound results in increased apoptotic process, in Melanocytes, Cell Line, Tumor (PMID 20022965, 20546536)
- the compound results in increased apoptotic process, in Brain, Cell Line, Tumor (PMID 20022965)
- the compound results in increased apoptotic process, in Bronchi, Cell Line, Tumor (PMID 20150630)
- the compound results in increased apoptotic process, in Jurkat Cells (PMID 20193325, 24930440)
- the compound results in increased apoptotic process, in Plasma Cells (PMID 20524303)
- the compound results in increased apoptotic process, in Bone Marrow, Myeloid Progenitor Cells, Cell Line, Tumor (PMID 21740082)
- the compound results in increased apoptotic process, in Neurons, Cell Line, Tumor (PMID 16391799, 20051518)
- the compound results in increased apoptotic process, in Megakaryocyte Progenitor Cells, Cell Line, Tumor (PMID 17629554)
- the compound results in increased apoptotic process, in Liver, Cell Line, Tumor (PMID 18701494)
- the compound results in increased apoptotic process, in Dendritic Cells (PMID 17349869)
- the compound results in increased apoptotic process, in Lymphoid Tissue, Tumor Cells, Cultured (PMID 17898787)
- the compound results in increased apoptotic process, in Adipocytes, Cell Line, Tumor (PMID 25576094)
- [the compound results in increased expression of PMAIP1 protein] which results in increased apoptotic process, in Neurons, Cell Line, Tumor (PMID 20051518)
- [BRCA1 mutant form results in increased susceptibility to the compound] which results in increased apoptotic process, in HeLa Cells (PMID 25522274)
- Brefeldin A promotes the reaction [the compound results in increased apoptotic process], in Plasma Cells, Cell Line, Tumor (PMID 18723477)
- CASP2 mutant form inhibits the reaction [the compound results in increased apoptotic process], in Plasma Cells, Cell Line, Tumor (PMID 18723477)
- CASP2 protein affects the reaction [the compound results in increased apoptotic process], in Pancreas, Cell Line, Tumor (PMID 16446371)
- CDKN1A mutant form inhibits the reaction [the compound inhibits the reaction [Docetaxel results in increased apoptotic process]], in Prostate, Cell Line, Tumor (PMID 16928825)
- CFLAR mutant form promotes the reaction [the compound results in increased apoptotic process], in Lung, Cell Line, Tumor (PMID 17510429)
- CGC 11093 promotes the reaction [the compound results in increased apoptotic process], in Plasma Cells, Cell Line, Tumor (PMID 18559525)
- Cisplatin promotes the reaction [the compound results in increased apoptotic process], in Cell Line, Tumor (PMID 18566236)
- Cycloheximide inhibits the reaction [the compound results in increased apoptotic process], in Myeloid Cells, Cell Line, Tumor (PMID 18641367)
- Cycloheximide inhibits the reaction [the compound results in increased apoptotic process], in Adipocytes, Cell Line, Tumor (PMID 25576094)
- Cycloheximide inhibits the reaction [[Vorinostat co-treated with the compound] results in increased apoptotic process], in Myeloid Cells, Cell Line, Tumor (PMID 18641367)
- Cytarabine promotes the reaction [the compound results in increased apoptotic process], in Bone Marrow, Myeloid Progenitor Cells, Cell Line, Tumor (PMID 21740082)
- DDIT3 mutant form promotes the reaction [the compound results in increased apoptotic process], in Melanocytes, Cell Line, Tumor (PMID 20022965)
- DDIT3 mutant form promotes the reaction [the compound results in increased apoptotic process], in Brain, Cell Line, Tumor (PMID 20022965)
- [Depsipeptides co-treated with the compound] results in increased apoptotic process, in Kidney, Cell Line, Tumor (PMID 16849582)
- Dexamethasone promotes the reaction [the compound results in increased apoptotic process], in B-Lymphocytes (PMID 15343345)
- Dichlororibofuranosylbenzimidazole promotes the reaction [the compound results in increased apoptotic process], in K562 Cells (PMID 15039284)
- Doxorubicin affects the reaction [the compound results in increased apoptotic process], in B-Lymphocytes (PMID 15343345)
- [Doxorubicin co-treated with the compound] results in increased apoptotic process, in Breast, Cell Line, Tumor (PMID 33775688)
- DUSP5 mutant form inhibits the reaction [[BRCA1 mutant form results in increased susceptibility to the compound] which results in increased apoptotic process], in HeLa Cells (PMID 25522274)
- E2F1 mutant form inhibits the reaction [[BRCA1 mutant form results in increased susceptibility to the compound] which results in increased apoptotic process], in HeLa Cells (PMID 25522274)
- EIF2AK3 mutant form promotes the reaction [the compound results in increased apoptotic process], in Brain, Cell Line, Tumor (PMID 20022965)
- EIF2AK3 mutant form promotes the reaction [the compound results in increased apoptotic process], in Melanocytes, Cell Line, Tumor (PMID 20022965)
- ERN1 mutant form inhibits the reaction [[BRCA1 mutant form results in increased susceptibility to the compound] which results in increased apoptotic process], in HeLa Cells (PMID 25522274)
- ERN1 mutant form promotes the reaction [the compound results in increased apoptotic process], in Pancreas, Cell Line, Tumor (PMID 16357177)
- Glutathione inhibits the reaction [the compound results in increased apoptotic process], in Killer Cells, Natural (PMID 19229052)
- harringtonin promotes the reaction [the compound results in increased apoptotic process], in HL-60 Cells (PMID 17493322)
- HDAC6 mutant form promotes the reaction [the compound results in increased apoptotic process], in Pancreas, Cell Line, Tumor (PMID 16585204)
- HDAC6 protein inhibits the reaction [the compound results in increased apoptotic process], in Myeloid Cells, Cell Line, Tumor (PMID 18641367)
- HECW1 mutant form inhibits the reaction [[BRCA1 mutant form results in increased susceptibility to the compound] which results in increased apoptotic process], in HeLa Cells (PMID 25522274)
- HSPA5 mutant form promotes the reaction [the compound results in increased apoptotic process], in Melanocytes, Cell Line, Tumor (PMID 20546536)
- HSPB1 protein inhibits the reaction [the compound results in increased apoptotic process], in B-Lymphocytes, Cell Line, Tumor (PMID 14559800)
- IFNA2 protein promotes the reaction [the compound results in increased apoptotic process], in Urinary Bladder, Cell Line, Tumor (PMID 17172406)
- interleukin-1beta-converting enzyme inhibitor inhibits the reaction [the compound promotes the reaction [TNFSF10 protein results in increased apoptotic process]], in Lung, Cell Line, Tumor (PMID 17620439)
- KRAS protein promotes the reaction [the compound results in increased apoptotic process], in Pancreas, Cell Line (PMID 16778179)
- Lapatinib promotes the reaction [the compound results in increased apoptotic process], in Breast, Cell Line, Tumor (PMID 20701607)
- leptomycin B promotes the reaction [the compound results in increased apoptotic process], in Pancreas, Cell Line (PMID 16778179)
- [lonafarnib co-treated with the compound] results in increased apoptotic process, in Blood, Cell Line, Tumor (PMID 16118318)
- [lonafarnib co-treated with the compound] results in increased apoptotic process, in Bone Marrow (PMID 16118318)
- MCL1 mutant form promotes the reaction [the compound results in increased apoptotic process], in Cell Line, Tumor (PMID 18566236)
- MYC protein promotes the reaction [[the compound co-treated with Vorinostat] results in increased apoptotic process], in Myeloid Cells, Cell Line, Tumor (PMID 18641367)
- MYC protein promotes the reaction [the compound results in increased apoptotic process], in Myeloid Cells, Cell Line, Tumor (PMID 18641367)
- NFKB1 protein inhibits the reaction [the compound results in increased apoptotic process], in Kidney, Cell Line, Tumor (PMID 15210859)
- N,N-dimethylsphingosine promotes the reaction [the compound results in increased apoptotic process], in K562 Cells (PMID 21195056)
- [nutlin 3 co-treated with the compound] results in increased apoptotic process, in Lymphocytes, Cell Line, Tumor (PMID 20850924)
- Paclitaxel affects the reaction [the compound results in increased apoptotic process], in B-Lymphocytes (PMID 15343345)
- [Panobinostat co-treated with the compound] results in increased apoptotic process, in Neuroglia, Cell Line, Tumor (PMID 18445700)
- [Panobinostat co-treated with the compound] results in increased apoptotic process, in Neuroglia, Tumor Cells, Cultured (PMID 18445700)
- PMAIP1 mutant form inhibits the reaction [the compound results in increased apoptotic process], in Lymph Nodes, Cell Line, Tumor (PMID 16928686)
- PMAIP1 mutant form inhibits the reaction [the compound results in increased apoptotic process], in Larynx, Cell Line, Tumor (PMID 16928686)
- [PMAIP1 protein results in increased susceptibility to the compound] which results in increased apoptotic process, in Neurons, Cell Line, Tumor (PMID 20051518)
- pyrazolanthrone inhibits the reaction [the compound promotes the reaction [Sorafenib results in increased apoptotic process]], in Myeloid Progenitor Cells, Cell Line, Tumor (PMID 16985072)
- pyrazolanthrone inhibits the reaction [the compound results in increased apoptotic process], in Blood, Tumor Cells, Cultured (PMID 12393500)
- pyrazolanthrone inhibits the reaction [the compound results in increased apoptotic process], in Adipocytes, Cell Line, Tumor (PMID 25576094)
- pyrazolanthrone inhibits the reaction [CGC 11093 promotes the reaction [the compound results in increased apoptotic process]], in Plasma Cells, Cell Line, Tumor (PMID 18559525)
- pyrazolanthrone inhibits the reaction [Sorafenib promotes the reaction [the compound results in increased apoptotic process]], in Myeloid Progenitor Cells, Cell Line, Tumor (PMID 16985072)
- quinoline-val-asp(OMe)-CH2-OPH inhibits the reaction [the compound promotes the reaction [abexinostat results in increased apoptotic process]], in Lymphocytes, Cell Line, Tumor (PMID 19417023)
- RELA protein inhibits the reaction [the compound results in increased apoptotic process], in Kidney, Cell Line, Tumor (PMID 15210859)
- ricolinostat promotes the reaction [the compound results in increased apoptotic process], in Blood, Cell Line, Tumor (PMID 22262760)
- rottlerin inhibits the reaction [[Arsenic Trioxide co-treated with the compound] results in increased apoptotic process], in Myeloid Progenitor Cells, Cell Line, Tumor (PMID 17495969)
- SCIO-469 promotes the reaction [the compound results in increased apoptotic process], in Blood, Cell Line, Tumor (PMID 16617327)
- Simvastatin promotes the reaction [the compound results in increased apoptotic process], in Myeloid Cells, Cell Line, Tumor (PMID 16917207)
- Sirolimus inhibits the reaction [the compound results in increased apoptotic process], in Myeloid Cells, Cell Line, Tumor (PMID 16227402)
- [Sorafenib co-treated with the compound] results in increased apoptotic process, in Neuroglia, Tumor Cells, Cultured (PMID 16985072)
- [Sorafenib co-treated with the compound] results in increased apoptotic process, in Neuroglia, Cell Line, Tumor (PMID 16985072)
- Sorafenib promotes the reaction [the compound results in increased apoptotic process], in Lymphoid Tissue, Cell Line, Tumor (PMID 19366808)
- Sorafenib promotes the reaction [the compound results in increased apoptotic process], in Myeloid Progenitor Cells, Cell Line, Tumor (PMID 16985072)
- Sorafenib promotes the reaction [the compound results in increased apoptotic process], in Lung, Cell Line, Tumor (PMID 16985072)
- Sorafenib promotes the reaction [the compound results in increased apoptotic process], in HeLa Cells (PMID 16985072)
- Sorafenib promotes the reaction [the compound results in increased apoptotic process], in Neuroglia, Cell Line, Tumor (PMID 16985072)
- Sorafenib promotes the reaction [the compound results in increased apoptotic process], in Blood, Cell Line, Tumor (PMID 16985072)
- Sorafenib promotes the reaction [the compound results in increased apoptotic process], in Breast, Cell Line, Tumor (PMID 16985072)
- Sorafenib promotes the reaction [the compound results in increased apoptotic process], in Bone Marrow, Myeloid Progenitor Cells, Cell Line, Tumor (PMID 21740082)
- STK4 mutant form inhibits the reaction [the compound results in increased apoptotic process], in Pancreas, Cell Line (PMID 16778179)
- TNFRSF10A mutant form inhibits the reaction [[BRCA1 mutant form results in increased susceptibility to the compound] which results in increased apoptotic process], in HeLa Cells (PMID 25522274)
- TNFRSF9 mutant form inhibits the reaction [[BRCA1 mutant form results in increased susceptibility to the compound] which results in increased apoptotic process], in HeLa Cells (PMID 25522274)
- TNFSF10 mutant form inhibits the reaction [IFNA2 protein promotes the reaction [the compound results in increased apoptotic process]], in Urinary Bladder, Cell Line, Tumor (PMID 17172406)
- [TNFSF10 protein co-treated with the compound] results in increased apoptotic process, in Prostate, Cell Line, Tumor (PMID 12902978)
- TNFSF10 protein promotes the reaction [the compound results in increased apoptotic process], in Prostate, Cell Line, Tumor (PMID 15930312)
- TNFSF10 protein promotes the reaction [the compound results in increased apoptotic process], in Urinary Bladder, Cell Line, Tumor (PMID 15930312)
- TNFSF10 protein promotes the reaction [the compound results in increased apoptotic process], in Thyroid Gland, Cell Line, Tumor (PMID 17327374)
- TNFSF10 protein promotes the reaction [the compound results in increased apoptotic process], in Cell Line (PMID 17659339)
- TNFSF10 protein promotes the reaction [the compound results in increased apoptotic process], in Hepatocytes, Cell Line, Tumor (PMID 19261616)
- TNFSF10 protein promotes the reaction [the compound results in increased apoptotic process], in Bone and Bones, Cell Line, Tumor (PMID 18223318)
- TP53BP1 protein affects the reaction [[BRCA1 mutant form results in increased susceptibility to the compound] which results in increased apoptotic process], in HeLa Cells (PMID 25522274)
- trichostatin A promotes the reaction [the compound results in increased apoptotic process], in Pancreas, Cell Line, Tumor (PMID 16585204, 16904634)
- TRIML2 mutant form inhibits the reaction [[BRCA1 mutant form results in increased susceptibility to the compound] which results in increased apoptotic process], in HeLa Cells (PMID 25522274)
- [Vorinostat co-treated with the compound] results in increased apoptotic process, in Lung, Cell Line, Tumor (PMID 15514602)
- [Vorinostat co-treated with the compound] results in increased apoptotic process, in Hepatocytes, Cell Line, Tumor (PMID 17351739)
- Vorinostat promotes the reaction [the compound results in increased apoptotic process], in Pancreas, Cell Line, Tumor (PMID 16585204)
- Vorinostat promotes the reaction [the compound results in increased apoptotic process], in Pancreas (PMID 16585204)
- Vorinostat promotes the reaction [the compound results in increased apoptotic process], in T-Lymphocytes, Cell Line, Tumor (PMID 19220424)
- Vorinostat promotes the reaction [the compound results in increased apoptotic process], in HeLa Cells (PMID 21472287)
- the compound metabolite affects ATP biosynthetic process, in HCT116 Cells (PMID 35435491)
- 3-methyladenine inhibits the reaction [the compound results in increased autophagy], in Human Umbilical Vein Endothelial Cells (PMID 19917281)
- BNIP3 mutant form inhibits the reaction [the compound results in increased autophagy], in Breast, Tumor Cells, Cultured (PMID 20110775)
- the compound results in increased autophagy, in Human Umbilical Vein Endothelial Cells (PMID 19917281)
- the compound results in increased autophagy, in Breast, Tumor Cells, Cultured (PMID 20110775)
- DDIT3 mutant form inhibits the reaction [the compound results in increased autophagy], in Breast, Tumor Cells, Cultured (PMID 20110775)
- [the compound co-treated with Vorinostat] results in increased calcium-mediated signaling, in Fibroblasts, Cells, Cultured (PMID 18641367)
- Ascorbic Acid inhibits the reaction [the compound results in decreased cell cycle], in Cell Line, Tumor (PMID 16397052)
- the compound inhibits the reaction [Docetaxel results in decreased cell cycle], in Prostate, Cell Line, Tumor (PMID 16928825)
- the compound inhibits the reaction [Docetaxel results in increased cell cycle], in Pancreas, Cell Line, Tumor (PMID 14749476)
- the compound promotes the reaction [Arsenic Trioxide results in decreased cell cycle], in Stomach, Cell Line, Tumor (PMID 19457607)
- the compound results in decreased cell cycle, in Cell Line, Tumor (PMID 16397052)
- the compound results in decreased cell cycle, in Blood Cells, Cell Line, Tumor (PMID 18166786)
- the compound results in decreased cell cycle, in Mesoderm, Cell Line, Tumor (PMID 18342500)
- the compound results in decreased cell cycle, in Esophagus, Cell Line, Tumor (PMID 18790767)
- the compound results in decreased cell cycle, in Lymphocytes, Cell Line, Tumor (PMID 19417023)
- the compound results in decreased cell cycle, in Neurons, Cell Line, Tumor (PMID 16391799)
- the compound results in decreased cell cycle, in Megakaryocyte Progenitor Cells, Cell Line, Tumor (PMID 17629554)
- the compound results in decreased cell cycle, in Bone and Bones, Cell Line, Tumor (PMID 18223318)
- the compound results in decreased cell cycle, in Human Umbilical Vein Endothelial Cells (PMID 20367638)
- the compound results in increased cell cycle, in Liver, Cell Line, Tumor (PMID 18701494)
- [nutlin 3 co-treated with the compound] results in decreased cell cycle, in Lymphocytes, Cell Line, Tumor (PMID 20850924)
- TNFSF10 protein promotes the reaction [the compound results in decreased cell cycle], in Bone and Bones, Cell Line, Tumor (PMID 18223318)
- 4-(4-fluorophenyl)-2-(4-hydroxyphenyl)-5-(4-pyridyl)imidazole promotes the reaction [the compound results in increased cell death], in Neural Crest, Cell Line, Tumor (PMID 18534018)
- BECN1 mutant form promotes the reaction [the compound results in increased cell death], in Astrocytes, Cell Line, Tumor (PMID 22842577)
- benzyloxycarbonyl-valyl-alanyl-aspartic acid analog inhibits the reaction [the compound promotes the reaction [gambogic acid results in increased cell death]], in Hep G2 Cells (PMID 24291039)
- benzyloxycarbonyl-valyl-alanyl-aspartic acid analog inhibits the reaction [gambogic acid promotes the reaction [the compound results in increased cell death]], in Hep G2 Cells (PMID 24291039)
- the compound affects the reaction [Oxaliplatin results in increased cell death], in Ovary, Cell Line, Tumor (PMID 24209693)
- the compound inhibits the reaction [Organoplatinum Compounds results in increased cell death], in Ovary, Cell Line, Tumor (PMID 24209693)
- the compound promotes the reaction [Carboplatin results in increased cell death], in Ovary, Cell Line, Tumor (PMID 24209693)
- the compound promotes the reaction [gambogic acid results in increased cell death], in Hep G2 Cells (PMID 24291039)
- the compound promotes the reaction [Gemcitabine results in increased cell death], in Oropharynx, Cell Line, Tumor (PMID 16546967)
- the compound promotes the reaction [Organoplatinum Compounds results in increased cell death], in Ovary, Cell Line, Tumor (PMID 24209693)
- the compound promotes the reaction [Oxaliplatin results in increased cell death], in Ovary, Cell Line, Tumor (PMID 24209693)
- the compound promotes the reaction [venetoclax results in increased cell death], in Blood, Cell Line, Tumor (PMID 25373508)
- the compound promotes the reaction [ZFAND2A protein affects cell death], in Skin, Cell Line, Tumor (PMID 31540997)
- [the compound results in decreased degradation of SLC31A1 protein] which results in increased cell death, in Ovary, Cell Line, Tumor (PMID 24209693)
- the compound results in increased cell death, in Oropharynx, Cell Line, Tumor (PMID 16546967)
- the compound results in increased cell death, in HCT116 Cells (PMID 17912641)
- the compound results in increased cell death, in Blood Cells, Cell Line, Tumor (PMID 18166786)
- the compound results in increased cell death, in Astrocytes, Cell Line, Tumor (PMID 22842577)
- the compound results in increased cell death, in Hep G2 Cells (PMID 24291039)
- the compound results in increased cell death, in Ovary, Cell Line, Tumor (PMID 24209693)
- the compound results in increased cell death, in Blood, Cell Line, Tumor (PMID 25373508, 27099147)
- the compound results in increased cell death, in Blood, Tumor Cells, Cultured (PMID 25373508)
- the compound results in increased cell death, in K562 Cells (PMID 27099147)
- the compound results in increased cell death, in Skin, Cell Line, Tumor (PMID 31540997)
- Carboplatin promotes the reaction [the compound results in increased cell death], in Ovary, Cell Line, Tumor (PMID 24209693)
- gambogic acid promotes the reaction [the compound results in increased cell death], in Hep G2 Cells (PMID 24291039)
- Organoplatinum Compounds inhibits the reaction [the compound results in increased cell death], in Ovary, Cell Line, Tumor (PMID 24209693)
- Organoplatinum Compounds promotes the reaction [the compound results in increased cell death], in Ovary, Cell Line, Tumor (PMID 24209693)
- Oxaliplatin affects the reaction [the compound results in increased cell death], in Ovary, Cell Line, Tumor (PMID 24209693)
- Oxaliplatin promotes the reaction [the compound results in increased cell death], in Ovary, Cell Line, Tumor (PMID 24209693)
- ZFAND2A protein affects the reaction [the compound results in increased cell death], in Skin, Cell Line, Tumor (PMID 31540997)
- the compound results in decreased cell differentiation, in Dendritic Cells (PMID 17349869)
- Arsenic Trioxide promotes the reaction [the compound results in decreased cell population proliferation], in B-Lymphocytes, Cell Line, Tumor (PMID 18718063)
- Arsenic Trioxide promotes the reaction [the compound results in decreased cell population proliferation], in HL-60 Cells (PMID 20471514)
- ATP2A1 protein affects the reaction [the compound results in decreased cell population proliferation], in Adipocytes, Cell Line, Tumor (PMID 25576094)
- [the compound co-treated with Arsenic Trioxide] results in decreased cell population proliferation, in Blood, Cell Line, Tumor (PMID 24377552)
- [the compound co-treated with Cisplatin] results in decreased cell population proliferation, in Pancreas (PMID 16357177)
- [the compound co-treated with Cisplatin] results in decreased cell population proliferation, in Ovary, Epithelial Cells, Tumor Cells, Cultured (PMID 19636294)
- [the compound co-treated with Thiostrepton] results in decreased cell population proliferation, in Cell Line, Tumor (PMID 21365012)
- the compound promotes the reaction [Arsenic Trioxide results in decreased cell population proliferation], in B-Lymphocytes, Cell Line, Tumor (PMID 18718063)
- the compound promotes the reaction [Arsenic Trioxide results in decreased cell population proliferation], in HL-60 Cells (PMID 20471514)
- the compound promotes the reaction [Curcumin results in decreased cell population proliferation], in Plasma Cells, Cell Line, Tumor (PMID 19383353)
- the compound promotes the reaction [Docetaxel results in decreased cell population proliferation], in Pancreas, Cell Line, Tumor (PMID 14749476)
- the compound promotes the reaction [gambogic acid results in decreased cell population proliferation], in Hep G2 Cells (PMID 24291039)
- the compound promotes the reaction [geldanamycin results in decreased cell population proliferation], in Breast, Cell Line, Tumor (PMID 15141013)

Compound: Bortezomib (MeSH D000069286)
